Organism: Danio rerio
Source: miRTarBase
Content: experimentally tested microRNA to target interactions; genes are those of the organism named

Repressed targets with strong evidence (1):
- gata6 (GATA binding protein 6): GFP reporter assay, Luciferase reporter assay, qRT-PCR, Reporter assay;qRT-PCR;Other (site ATTGATCGTTCTGAAACTGGAA); GFP reporter assay, Luciferase reporter assay, qRT-PCR, Other, Reporter assay;qRT-PCR;Other; PMID 19805048, 22609551

microRNA: dre-miR-145-5p
